MNXR167571: reaction in the MetaNetX namespace

Reaction: reduced [NADPH--hemoprotein reductase] + 26-oxohexacosanoate + O2 = oxidized [NADPH--hemoprotein reductase] + hexacosanedioate + H2O
Not balanced or not checked.
Compounds:
- reduced [NADPH--hemoprotein reductase] (MNXM1090405; rheaG:11964)
- 26-oxohexacosanoate (MNXM145654; chebi:76311), C26H49O3, charge -1, SMILES O=CCCCCCCCCCCCCCCCCCCCCCCCCC(=O)[O-]
- O2 (MNXM735438; chebi:15379), O2, charge 0, SMILES O=O
- oxidized [NADPH--hemoprotein reductase] (MNXM1090406; rheaG:11965)
- hexacosanedioate (MNXM56324; chebi:76312), C26H48O4, charge -2, SMILES O=C([O-])CCCCCCCCCCCCCCCCCCCCCCCCC(=O)[O-]
- H2O (WATER; mnx:WATER), H2O, charge 0, SMILES [H]O[H]

The same reaction in each source database:
- Rhea 39047: 26-oxohexacosanoate + reduced [NADPH--hemoprotein reductase] + O2 = hexacosanedioate + oxidized [NADPH--hemoprotein reductase] + H2O + 2 H(+)
